Regulon: Fur regulon
Species: Desulfovibrio desulfuricans subsp. desulfuricans str. ATCC 27774
Database: RegPrecise 3
Biological process: Iron homeostasis
Effector: Iron ion, (Fe2+)
Regulator family: FUR
Regulator locus tag: Ddes_0603
Regulog: Fur - Desulfovibrionales
Regulator type: Transcription factor
Regulation mode: repressor
Size: 16 genes in 11 operons
Method: comparative genomics reconstruction; positions are relative to the first gene's start codon

Regulated operons:
Operon Ddes_1459-Ddes_1460-Ddes_1461
  Sites: TTGAATTTCAATTTCAT at -38 (score 5.8); TTCAATTTCATATTCAT at -32 (score 5.1)
  Ddes_1459: MotA/TolQ/ExbB proton channel
  Ddes_1460: Biopolymer transport protein ExbD/TolR
  Ddes_1461: TonB family protein
Operon fld
  Sites: TTGAAAATGAATTTCAT at -54 (score 5.8); ATGAATTTCATTTTATA at -48 (score 4.5)
  fld (Ddes_1951): Flavodoxin, iron-repressed
Operon feoA
  Site: TTGAAATTGACTTTCTT at -175 (score 5.2)
  feoA (Ddes_1750): Ferrous iron transport protein A
Operon Ddes_1586
  Sites: TTGACTTTGAAATTCAA at -95 (score 5.4); TTGAAATTCAATTTCAA at -89 (score 5.8)
  Ddes_1586: hypothetical protein
Operon Ddes_1247-Ddes_1248
  Site: TTGAAAAAGAATTTCAA at -84 (score 4.9)
  Ddes_1247: hypothetical protein
  Ddes_1248: hypothetical protein
Operon Ddes_1652
  Sites: TTGACATTGAATTTCAA at -73 (score 5.7); TTGAATTTCAATTTCAT at -67 (score 5.8)
  Ddes_1652: hypothetical protein
Operon Ddes_0477
  Sites: TTGAAATTGATTTTCAA at -51 (score 5.9); TTGATTTTCAATCTAAA at -45 (score 4.5)
  Ddes_0477: dihydrodipicolinate reductase
Operon Ddes_0648
  Sites: AAGACTTTGAAATTCAA at -34 (score 4.7); TTGAAATTCAAATTCTA at -28 (score 5.2)
  Ddes_0648: hypothetical protein
Operon copA
  Sites: ACAGTTTTCAATTTCAA at -142 (score 3.7); TTCAATTTCAATGTGGT at -136 (score 3.7)
  copA (Ddes_1876): Lead, cadmium, zinc and mercury transporting ATPase (EC 3.6.3.3) (EC 3.6.3.5); Copper-translocating P-type ATPase (EC 3.6.3.4)
Operon Ddes_1729-Ddes_1728-Ddes_1727
  Sites: ATGACATTGACTTTCAT at -80 (score 5.4); TTGACTTTCATTTTCAC at -74 (score 5.4)
  Ddes_1729: ATPase associated with various cellular activities AAA_3
  Ddes_1728: hypothetical protein
  Ddes_1727: hypothetical protein
Operon Ddes_0430
  Sites: TTGAAATTGAATGTTCT at -198 (score 4.2); TTGAATGTTCTTTTCAG at -192 (score 3.8)
  Ddes_0430: Transcriptional regulator, AraC family
